Data on one enzyme class from the literature (BRENDA) (part 13 of 39)

Cofactors (continued):
- NAD+; Cricetulus griseus, Ctenopharyngodon idella, Saccharomyces cerevisiae, Kluyveromyces marxianus, Vicia faba, Suncus murinus, Oryza sativa, Najas marina, Drosophila melanogaster, Drosophila virilis, Drosophila simulans, Drosophila funebris, Drosophila immigrans, Scaptodrosophila lebanonensis, Mus musculus, Homo sapiens, Rattus norvegicus, Saimiri sciureus, Macaca mulatta, Equus caballus, Gallus gallus, Oryctolagus cuniculus, Mesocricetus auratus, Saara hardwickii, Saccharolobus solfataricus, Naja naja, Oncorhynchus mykiss, Coturnix coturnix, Zymomonas mobilis, Chlamydomonas moewusii, Glycine max, Petroselinum crispum, Camellia sinensis, Brassica napus, Zea mays, Triticum turgidum, Triticum monococcum, Hordeum vulgare, Triticum aestivum, Pisum sativum, Avena sativa, Citrullus lanatus, Aspergillus nidulans, Candida sp. (in: Saccharomycetales), Euglena longa, Sporotrichum pulverulentum, Meyerozyma guilliermondii, Schizosaccharomyces pombe, Megalodesulfovibrio gigas, Entamoeba histolytica, Alligator mississippiensis, Thermoanaerobacter brockii, Crocus sativus, Thermomicrobium roseum, Pseudomonas aeruginosa, Mucor circinelloides, Leifsonia sp., Malus domestica, Brevibacterium sp., Pseudomonas putida, Thermus thermophilus, Thermoanaerobacter ethanolicus, Saccharomyces pastorianus, Anastrepha fraterculus, Anastrepha obliqua, Sulfurisphaera tokodaii, Ogataea angusta, [Candida] maris, Carboxydothermus hydrogenoformans, Columba livia, Pyrococcus furiosus, Bombyx mori, Rhodococcus ruber, Geobacillus stearothermophilus, Thermococcus kodakarensis, Moraxella sp., Kangiella koreensis, Pyrobaculum calidifontis, Synechocystis sp. PCC 6803, Arabidopsis thaliana, Acetobacter aceti, Gluconacetobacter diazotrophicus, Komagataeibacter medellinensis, Aminobacter aminovorans, Acetobacter senegalensis, Komagataeibacter xylinus, Bacillus subtilis, Chlamydomonas reinhardtii, Escherichia coli [Talbot 1981, Fong 1991, Pessione 1990, Leblova 1989, Keung 1989a, Tong 1988, Van Geyt 1987, Vilageliu 1982, Edenberg 1991, Herrera 1983, Dafeldecker 1986, Woronick 1975, Wagner 1983, Ditlow 1984, Yin 1984, Wagner 1984, Bosron 1983, Bosron 1977, Schneider-Bernloehr 1988, Burnell 1989, Pares 1981, Bosron 1980, Bosron 1979, Dafeldecker 1981a, Dafeldecker 1981b]
- NAD+; further papers [Andersson 1982, Pietruszko 1982, Dahl 1983, Ramaswamy 1999, Adolph 1991, Freudenreich 1984, Samama 1986, Dworschack 1977, Maret 1979, Skerker 1989, Benach 1999, Tsai 1982, Favilla 1980, Ryzewski 1980, Winberg 1994, von Bahr-Lindstroem 1978, Hoshino 1985, Keung 1989b, Keung 1988, Algar 1983, Julia 1987, Pares 1990, Mezey 1983, Hjelmqvist 1996, Kedishvili 1995]
- NAD+; further papers [Plapp 1986, Li 1994, Pearl 1993, Shafqat 1996, Retzios 1981, Bauermeister 1978, Nussrallah 1989, Winberg 1986, Heinstra 1988, Juan 1981, Lee 1982, Rella 1987, Wills 1981, Kinoshita 1985, Grondal 1983, Ammendola 1992, Tihanyi 1989, Liang 1990, Hatanaka 1972, Stiborova 1979, Lai 1982, Leblova 1972, Langston 1980, Langston 1979, Mayne 1985]
- NAD+; further papers [Shimomura 1983, Creaser 1985, Yabe 1992, Morosoli 1974, Rudge 1986, Indrati 1992, Tkachenko 2000, Drewke 1988, Yamazaki 1984, Mazid 1982, Dickinson 1973, Ganzhorn 1987, Weinhold 1995, Pocker 1996, Leskovac 1998, Keung 1996, Yin 1990, Osterman 1993, Langeland 1999, Hensgens 1993, Flores 1996, Persson 1993, Gergel 1996, Lamed 1980, Hadizadeh 2004]
- NAD+; further papers [Stroemberg 2004, LeBrun 2004, Stroemberg 2002, Plapp 2003, Yoon 2002, Miroliaei 2002, Chou 2002, Levin 2004, Koumanov 2003, Duron-Castellanos 2005, Inoue 2005, Park 2005, Haseba 2006, Negoro 2005, Defilippi 2005, Ikegaya 2005, Hirano 2005, Sica 1994, Tasaki 2006, Esposito 2003b, Cannio 1999, Esposito 2002, Chong 2007, Raia 2001, Casadio 2002]

Enzyme: EC 1.1.1.1: alcohol dehydrogenase.

References:
[Talbot 1981] Talbot, B.G.; Qureshi, A.A.; Cohen, R.; Thirion, J.P. Purification and properties of two distinct groups of ADH isozymes from Chinese hamster liver (1981), Biochem. Genet., 19, 813-829.
[Fong 1991] Fong, W.P. Isolation and characterization of grass carp (Ctenopharyngodon idellus) liver alcohol dehydrogenase (1991), Comp. Biochem. Physiol. B, 98, 297-302.
[Pessione 1990] Pessione, E.; Pergola, L.; Cavaletto, M.; Giunta, C.; Trotta, A.; Vanni, A. Extraction, purification and characterization of ADH1 from the budding yeast Kluyveromyces marxianus (1990), Ital. J. Biochem., 39, 71-82.
[Leblova 1989] Leblova, S.; El Ahmad, M. Characterization of alcohol dehydrogenase isolated from germinating bean (Vicia faba) seeds (1989), Collect. Czech. Chem. Commun., 54, 2519-2527.
[Keung 1989a] Keung, W.M.; Ho, Y.W.; Fong, W.P.; Lee, C.Y. Isolation and characterization of shrew (Suncus murinus) liver alcohol dehydrogenase (1989), Comp. Biochem. Physiol. B, 93, 169-173.
[Tong 1988] Tong, W.F.; Lin, S.W. Purification and biochemical properties of rice alcohol dehydrogenase (1988), Bot. Bull. Acad. Sin., 29, 245-253.
[Van Geyt 1987] Van Geyt, J.; Jacobs, M.; Triest, L. Characterization of alcohol dehydrogenase in Najas marina L (1987), Aquat. Bot., 28, 129-141.
[Vilageliu 1982] Vilageliu, L.; Juan, E.; Gonzalez-Duarte, R. Determination of some biochemical features of alcohol dehydrogenase from Drosophila melanogaster, Drosophila simulans, Drosophila virilis, Drosophila funebris, Drosophila imigrans and drosophila lebanonensis. Comparison of their properties and estimation of the homology of the ADH enzyme of different species (1982), Adv. Genet. , Dev. , Evol. Drosophila, [Proc. Eur. Drosophila Res. Conf. ] (Lakovaara, S. , ed. ) Plenum N. Y., 7, 237-250.
[Edenberg 1991] Edenberg, H.J.; Brown, C.J.; Carr, L.G.; Ho, W.H.; Hu, M.W. Alcohol dehydrogenase gene expression and cloning of the mouse chi-like ADH (1991), Adv. Exp. Med. Biol., 284, 253-262.
[Herrera 1983] Herrera, E.; Zorzano, A.; Fresneda, V. Comparative kinetics of human and rat liver alcohol dehydrogenase (1983), Biochem. Soc. Trans., 11, 729-730.
[Dafeldecker 1986] Dafeldecker, W.P.; Vallee, B.L. Organ-specific human alcohol dehydrogenase: isolation and characterization of isozymes from testis (1986), Biochem. Biophys. Res. Commun., 134, 1056-1063.
[Woronick 1975] Woronick, C.L. Alcohol dehydrogenase from human liver (1975), Methods Enzymol., 41B, 369-374.
[Wagner 1983] Wagner, F.W.; Burger, A.R.; Vallee, B.L. Kinetic properties of human liver alcohol dehydrogenase: oxidation of alcohols by class I isoenzymes (1983), Biochemistry, 22, 1857-1863.
[Ditlow 1984] Ditlow, C.C.; Holmquist, B.; Morelock, M.M.; Vallee, B.L. Physical and enzymatic properties of a class II alcohol dehydrogenase isozyme of human liver: pi-ADH (1984), Biochemistry, 23, 6363-6368.
[Yin 1984] Yin, S.J.; Bosron, W.F.; Magnes, L.J.; Li, T.K. Human liver alcohol dehydrogenase: purification and kinetic characterization of the beta 2 beta 2, beta 2 beta 1, alpha beta 2, and beta 2 gamma 1 Oriental isoenzymes (1984), Biochemistry, 23, 5847-5853.
[Wagner 1984] Wagner, F.W.; Pares, X.; Holmquist, B.; Vallee, B.L. Physical and enzymatic properties of a class III isozyme of human liver alcohol dehydrogenase: chi-ADH (1984), Biochemistry, 23, 2193-2199.
[Bosron 1983] Bosron, W.F.; Magnes, L.J.; Li, T.K. Kinetic and electrophoretic properties of native and recombined isoenzymes of human liver alcohol dehydrogenase (1983), Biochemistry, 22, 1852-1857.
[Bosron 1977] Bosron, W.F.; Li, T.K. Isolation and characterization of an anodic form of human liver alcohol dehydrogenase (1977), Biochem. Biophys. Res. Commun., 74, 85-91.
[Schneider-Bernloehr 1988] Schneider-Bernloehr, H.; Formicka-Kozlowska, G.; Buehler, R.; Wartburg, J.P.; Zeppezauer, M. Active-site-specific zinc-depleted and reconstituted cobalt(II) human-liver alcohol dehydrogenase. Preparation, characterization and complexation with NADH and trans-4-(N,N-dimethylamino)-cinnamaldehyde (1988), Eur. J. Biochem., 173, 275-280.
[Burnell 1989] Burnell, J.C.; Li, T.K.; Bosron, W.F. Purification and steady-state kinetic characterization of human liver beta 3 beta 3 alcohol dehydrogenase (1989), Biochemistry, 28, 6810-6815.
[Pares 1981] Pares, X.; Vallee, B.L. New human liver alcohol dehydrogenase forms with unique kinetic characteristics (1981), Biochem. Biophys. Res. Commun., 98, 122-130.
[Bosron 1980] Bosron, W.F.; Li, T.K.; Vallee, B.L. New molecular forms of human liver alcohol dehydrogenase: isolation and characterization of ADHIndianapolis (1980), Proc. Natl. Acad. Sci. USA, 77, 5784-5788.
[Bosron 1979] Bosron, W.F.; Li, T.K.; Dafeldecker, W.P.; Vallee, B.L. Human liver pig-alcohol dehydrogenase: kinetic and molecular properties (1979), Biochemistry, 18, 1101-1105.
[Dafeldecker 1981a] Dafeldecker, W.P.; Pares, X.; Vallee, B.L.; Bosron, W.F.; Li, T.K. Simian liver alcohol dehydrogenase: isolation and characterization of isoenzymes from Saimiri sciureus (1981), Biochemistry, 20, 856-861.
[Dafeldecker 1981b] Dafeldecker, W.P.; Meadow, P.E.; Pares, X.; Vallee, B.L. Simian liver alcohol dehydrogenase: isolation and characterization of isoenzymes from Macaca mulatta (1981), Biochemistry, 20, 6729-6734.
[Andersson 1982] Andersson, L.; Mosbach, K. Alcohol dehydrogenase from horse liver by affinity chromatography (1982), Methods Enzymol., 89, 435-445.
[Pietruszko 1982] Pietruszko, R. Alcohol dehydrogenase from horse liver, steroid-active SS isoenzyme (1982), Methods Enzymol., 89, 429-435.
[Dahl 1983] Dahl, K.H.; Eklund, H.; McKinley-McKee, J.S. Enantioselective affinity labelling of horse liver alcohol dehydrogenase. Correlation of inactivation kinetics with the three-dimensional structure of the enzyme (1983), Biochem. J., 211, 391-396.
[Ramaswamy 1999] Ramaswamy, S. Dynamics in alcohol dehydrogenase elucidated from crystallographic investigations (1999), Adv. Exp. Med. Biol., 7, 275-284.
[Adolph 1991] Adolph, H.W.; Maurer, P.; Schneider-Bernloehr, H.; Sartorius, C.; Zeppezauer, M. Substrate specificity and stereoselectivity of horse liver alcohol dehydrogenase. Kinetic evaluation of binding and activation parameters controlling the catalytic cycles of unbranched, acyclic secondary alcohols and ketones as substrates of the native and active-site-specific Co(II)-substituted enzyme (1991), Eur. J. Biochem., 201, 615-625.
[Freudenreich 1984] Freudenreich, C.; Samama, J.P.; Biellmann, J.F. Design of inhibitors from the three-dimensional structure of alcohol dehydrogenase. Chemical synthesis and enzymatic properties (1984), J. Am. Chem. Soc., 106, 3344-3353.
[Samama 1986] Samama, J.P.; Hirsch, D.; Goulas, P.; Biellmann, J.F. Dependence of the substrate specificity and kinetic mechanism of horse-liver alcohol dehydrogenase on the size of the C-3 pyridinium substituent. 3-Benzoylpyridine-adenine dinucleotide (1986), Eur. J. Biochem., 159, 375-380.
[Dworschack 1977] Dworschack, R.T.; Plapp, B.V. Kinetics of native and activated isozymes of horse liver alcohol dehydrogenase (1977), Biochemistry, 16, 111-116.
[Maret 1979] Maret, W.; Andersson, I.; Dietrich, H.; Schneider-Bernloehr, H.; Einarsson, R.; Zeppezauer, M. Site-specific substituted cobalt(II) horse liver alcohol dehydrogenases. Preparation and characterization in solution, crystalline and immobilized state (1979), Eur. J. Biochem., 98, 501-512.
[Skerker 1989] Skerker, P.S.; Clark, D.S. Thermostability of alcohol dehydrogenase: evidence for distinct subunits with different deactivation properties (1989), Biotechnol. Bioeng., 33, 62-71.
[Benach 1999] Benach, J.; Atrian, S.; Gonzalez-Duarte, R.; Ladenstein, R. The catalytic reaction and inhibition mechanism of Drosophila alcohol dehydrogenase: observation of an enzyme-bound NAD-ketone adduct at 1.4 A resolution by X-ray crystallography (1999), J. Mol. Biol., 289, 335-355.
[Tsai 1982] Tsai, C.S. Multifunctionality of liver alcohol dehydrogenase: kinetic and mechanistic studies of esterase reaction (1982), Arch. Biochem. Biophys., 213, 635-642.
[Favilla 1980] Favilla, R.; Cavatorta, P.; Mazzini, A.; Fava, A. The peroxidatic reaction catalyzed by horse liver alcohol dehydrogenase. 2. Steady-state kinetics and inactivation (1980), Eur. J. Biochem., 104, 223-227.
[Ryzewski 1980] Ryzewski, C.N.; Pietruszko, R. Kinetic mechanism of horse liver alcohol dehydrogenase SS (1980), Biochemistry, 19, 4843-4848.
[Winberg 1994] Winberg, J.O.; McKinley-McKee, J.S. Drosophila melanogaster alcohol dehydrogenase: product-inhibition studies (1994), Biochem. J., 301, 901-909.
[von Bahr-Lindstroem 1978] von Bahr-Lindstroem, H.; Andersson, L.; Mosbach, K.; Joernvall, H. Purification and characterization of chicken liver alcohol dehydrogenase (1978), FEBS Lett., 89, 293-297.
[Hoshino 1985] Hoshino, T.; Ishigura, I.; Ohta, Y. Rabbit liver alcohol dehydrogenase: purification and properties (1985), J. Biochem., 97, 1163-1172.
[Keung 1989b] Keung, W.M.; Yip, P.K. Rabbit liver alcohol dehydrogenase: isolation and characterization of class I isozymes (1989), Biochem. Biophys. Res. Commun., 158, 445-453.
[Keung 1988] Keung, W.M. A genuine organ specific alcohol dehydrogenase from hamster testes: isolation, characterization and developmental changes (1988), Biochem. Biophys. Res. Commun., 156, 38-45.
[Algar 1983] Algar, E.M.; Seeley, T.L.; Holmes, R.S. Purification and molecular properties of mouse alcohol dehydrogenase isozymes (1983), Eur. J. Biochem., 137, 139-147.
[Julia 1987] Julia, P.; Farres, J.; Pares, X. Characterization of three isoenzymes of rat alcohol dehydrogenase. Tissue distribution and physical and enzymatic properties (1987), Eur. J. Biochem., 162, 179-189.
[Pares 1990] Pares, X.; Moreno, A.; Cederlund, E.; Hoeoeg, J.O.; Joernvall, H. Class IV mammalian alcohol dehydrogenase. Structural data of the rat stomach enzyme reveal a new class well separated from those already characterized (1990), FEBS Lett., 277, 115-118.
[Mezey 1983] Mezey, E.; Potter, J.J. Separation and partial characterization of multiple forms of rat liver alcohol dehydrogenase (1983), Arch. Biochem. Biophys., 225, 787-794.
[Hjelmqvist 1996] Hjelmqvist, L.; Shafqqat, J.; Siddiqi, A.R.; Joernvall, H. Linking of isoenzyme and class variability patterns in the emergence of novel alcohol dehydrogenase functions. Characterization of isozymes in Uromastix hardwickii (1996), Eur. J. Biochem., 236, 563-570.
[Kedishvili 1995] Kedishvili, N.Y.; Bosron, W.F.; Stone, C.L.; Hurley, T.D.; Peggs, C.F.; Thomasson, H.R.; Popov, K.M.; Carr, L.G.; Edenberg, H.J.; Li, T.K. Expression and kinetic characterization of recombinant human stomach alcohol dehydrogenase. Active-site amino acid sequence explains substrate specificity copared with liver isozymes (1995), J. Biol. Chem., 270, 3625-3630.
[Plapp 1986] Plapp, B.V.; Sogin, D.C.; Dworschack, R.T.; Bohlken, D.P.; Woenckhaus, C. Kinetics of native and modified liver alcohol dehydrogenase with coenzyme analogues: isomerization of enzyme-nicotinamide adenine dinucleotide complex (1986), Biochemistry, 25, 5396-5402.
[Li 1994] Li, H.; Hallows, W.H.; Punzi, J.S.; Marquez, V.E.; Carrell, H.L.; Pankiewicz, K.W.; Watanabe, K.A.; Goldstein, B.M. Crystallographic studies of two alcohol dehydrogenase-bound analogues of thiazole-4-carboxamide adenine dinucleotide (TAD), the active anabolite of the antitumor agent tiazofurin (1994), Biochemistry, 33, 23-32.
[Pearl 1993] Pearl, L.H.; Demasi, D.; Hemmings, A.M.; Sica, F.; Mazzarella, L.; Raia, C.A.; D'Auria, S.; Rossi, M. Crystallization and preliminary X-ray analysis of an NAD(+)-dependent alcohol dehydrogenase fromthe extreme thermophilic archaebacterium Sulfolobus solfataricus (1993), J. Mol. Biol., 229, 782-784.
[Shafqat 1996] Shafqat, J.; Hjelmqvist, L.; Joernvall, H. Liver class-I alcohol dehydrogenase isozyme relationships and constant patterns in a variable basic structure. Distinctions from characterization of an ethanol dehydrogenase in cobra, Naja naja (1996), Eur. J. Biochem., 236, 571-578.
[Retzios 1981] Retzios, A.; Thatcher, D.R. Characterization of the Adhf and Adhus alleloenzymes of Drosophila melanogaster (fruitfly) alcohol dehydrogenase (1981), Biochem. Soc. Trans., 9, 298-299.
[Bauermeister 1978] Bauermeister, A.; Sargent, J. Purification and properties of an alcohol dehydrogenase from the liver and intestinal caecum of rainbow trout (Salmo gairdnerii) (1978), Biochem. Soc. Trans., 6, 222-224.
[Nussrallah 1989] Nussrallah, B.A.; Dam, R.; Wagner, F.W. Characterization of Coturnix quail liver alcohol dehydrogenase enzymes (1989), Biochemistry, 28, 6245-6251.
[Winberg 1986] Winberg, J.O.; Hovik, R.; McKinley-McKee, J.S.; Juan, E.; Gonzalez-Duarte, R. Biochemical properties of alcohol dehydrogenase from Drosophila lebanonensis (1986), Biochem. J., 235, 481-490.
[Heinstra 1988] Heinstra, P.W.H.; Thoerig, G.E.W.; Scharloo, W.; Drenth, W.; Nolte, R.J.M. Kinetics and thermodynamics of ethanol oxidation catalyzed by genetic variants of the alcohol dehydrogenase from Drosophila melanogaster and D. simulans (1988), Biochim. Biophys. Acta, 967, 224-233.
[Juan 1981] Juan, E.; Gonzalez-Duarte, R. Determination of some biochemical and structural features of alcohol dehydrogenases from Drosophila simulans and Drosophila virilis. Comparison of their properties with the Drosophila melanogaster Adhs enzyme (1981), Biochem. J., 195, 61-69.
[Lee 1982] Lee, C.Y. Alcohol dehydrogenase from Drosophila melanogaster (1982), Methods Enzymol., 89, 445-450.
[Rella 1987] Rella, R.; Raia, C.A.; Pensa, M.; Pisani, F.M.; Gambacorta, A.; de Rosa, M.; Rossi, M. A novel archaebacterial NAD+-dependent alcohol dehydrogenase. Purification and properties (1987), Eur. J. Biochem., 167, 475-479.
[Wills 1981] Wills, C.; Kratofil, P.; Londo, D.; Martin, T. Characterization of the two alcohol dehydrogenases of Zymomonas mobilis (1981), Arch. Biochem. Biophys., 210, 775-785.
[Kinoshita 1985] Kinoshita, S.; Kakizono, T.; Kadota, K.; Das, K.; Taguchi, H. Purification of two alcohol dehydrogenases from Zymomonas mobilis and their properties (1985), Appl. Microbiol. Biotechnol., 22, 249-254.
[Grondal 1983] Grondal, E.J.M.; Betz, A.; Kreuzberg, K. Partial purification and properties of alcohol dehydrogenase from unicellular green alga Chlamydomonas moewusii (1983), Phytochemistry, 22, 1695-1699.
[Ammendola 1992] Ammendola, S.; Raia, C.A.; Caruso, C.; Camardella, L.; D'Auria, S.; De Rosa, M.; Rossi, M. Thermostable NAD(+)-dependent alcohol dehydrogenase from Sulfolobus solfataricus: gene and protein sequence determination and relationship to other alcohol dehydrogenases (1992), Biochemistry, 31, 12514-12523.
[Tihanyi 1989] Tihanyi, K.; Talbot, B.; Brzezinski, R.; Thirion, J.P. Purification and characterization of alcohol dehydrogenase from soybean (1989), Phytochemistry, 28, 1335-1338.
[Liang 1990] Liang, Z.Q.; Hayase, F.; Nishimura, T.; Kato, H. Purification and characterization of NAD-dependent alcohol dehydrogenase and NADH-dependent 2-oxoaldehyde reductase from parsley (1990), Agric. Biol. Chem., 54, 1717-1719.
[Hatanaka 1972] Hatanaka, A.; Harada, T. Purification and properties of alcohol dehydrogenase from tea seeds (1972), Agric. Biol. Chem., 36, 2033-2035.
[Stiborova 1979] Stiborova, M.; Leblova, S. Kinetics of the reaction catalysed by rape alcohol dehydrogenase (1979), Phytochemistry, 18, 23-24.
[Lai 1982] Lai, Y.K.; Chandlee, J.M.; Scandalios, J.G. Purification and characterization of three non-allelic alcohol dehydrogenase isoenzymes in maize (1982), Biochim. Biophys. Acta, 706, 9-18.
[Leblova 1972] Leblova, S.; Ehlichova, D. Purification and some properties of alcohol dehydrogenase from maize (1972), Phytochemistry, 11, 1345-1346.
[Langston 1980] Langston, P.J.; Pace, C.N.; Hart, G.E. Wheat alcohol dehydrogenase iszymes. Purification, characterization, and gene expression (1980), Plant Physiol., 65, 518-522.
[Langston 1979] Langston, P.J.; Hart, G.E.; Pace, C.N. Purification and partial characterization of alcohol dehydrogenase from wheat (1979), Arch. Biochem. Biophys., 196, 611-618.
[Mayne 1985] Mayne, M.G.; Lea, P.J. Properties of three sets of isoenzymes of alcohol dehydrogenase isolated from barley (Hordeum vulgare) (1985), Phytochemistry, 24, 1433-1438.
[Shimomura 1983] Shimomura, S.; Beevers, H. Alcohol dehydrogenase inactivator from rice seedlings. Properties and intracellular location (1983), Plant Physiol., 71, 742-746.
[Creaser 1985] Creaser, E.H.; Porter, R.L.; Britt, K.A.; Pateman, J.A.; Doy, C.H. Purification and preliminary characterization of alcohol dehydrogenase from Aspergillus nidulans (1985), Biochem. J., 225, 449-454.
[Yabe 1992] Yabe, M.; Shitara, K.; Kawashima, J.; Shinoyama, H.; Ando, A.; Fujii, T. Purification and properties of an alcohol dehydrogenase isozyme from a methanol-using yeast, Candida sp. N-16 (1992), Biosci. Biotechnol. Biochem., 56, 338-339.
[Morosoli 1974] Morosoli, R.; Begin-Heick, N. The partial purification and characterization of cytosol alcohol dehydrogenase from Astasia (1974), Biochem. J., 141, 469-475.
[Rudge 1986] Rudge, J.; Bickerstaff, G.F. Purification and properties of an alcohol dehydrogenase from Sporotrichum pulverulentum (1986), Enzyme Microb. Technol., 8, 120-124.
[Indrati 1992] Indrati, R.; Ohita, Y. Purification and properties of alcohol dehydrogenase from a mutant strain of Candida guilliermondii (1992), Can. J. Microbiol., 38, 953-957.
[Tkachenko 2000] Tkachenko, A.G.; Winston, G.W. Interaction of alcohol dehydrogenase with tert-butylhydroperoxide: stimulation of the horse liver and inhibition of the yeast enzyme (2000), Arch. Biochem. Biophys., 380, 165-173.
[Drewke 1988] Drewke, C.; Ciriacy, M. Overexpression, purification and properties of alcohol dehydrogenase IV from Saccharomyces cerevisiae (1988), Biochim. Biophys. Acta, 950, 54-60.
[Yamazaki 1984] Yamazaki, Y.; Maeda, H.; Satoh, A.; Hiromi, K. A kinetic study on the binding of monomeric and polymeric derivatives of NAD+ to yeast alcohol dehydrogenase (1984), J. Biochem., 95, 109-115.
[Mazid 1982] Mazid, M.A.; Laidler, K.J. pH Dependence of free and immobilized yeast alcohol dehydrogenase kinetics (1982), Can. J. Microbiol., 60, 100-107.
[Dickinson 1973] Dickinson, F.M.; Monger, G.P. A study of the kinetics and mechanism of yeast alcohol dehydrogenase with a variety of substrates (1973), Biochem. J., 131, 261-270.
[Ganzhorn 1987] Ganzhorn, A.J.; Green, D.W.; Hershey, A.D.; Gould, R.M.; Plapp, B.V. Kinetic characterization of yeast alcohol dehydrogenases. Amino acid residue 294 and substrate specificity (1987), J. Biol. Chem., 262, 3754-3761.
[Weinhold 1995] Weinhold, E.G.; Benner, S.A. Engineering yeast alcohol dehydrogenase. Replacing Trp54 by Leu broadens substrate specificity (1995), Protein Eng., 8, 457-461.
[Pocker 1996] Pocker, Y.; Li, H. Mechanistic enzymology of liver alcohol dehydrogenase. Kinetic and stereochemical characterization of retinal oxidation and reduction (1996), Adv. Exp.Med. Biol., 6, 331-338.
[Leskovac 1998] Leskovac, V.; Trivic, S.; Anderson, B.M. Use of competitive dead-end inhibitors to determine the chemical mechanism of action of yeast alcohol dehydrogenase (1998), Mol. Cell. Biochem., 178, 219-227.
[Keung 1996] Keung, W.M. Isolation and characterization of three alcohol dehydrogenase isozymes from Syrian golden hamster (1996), Alcohol. Clin. Exp. Res., 20, 213-220.
[Yin 1990] Yin, S.J.; Wang, M.F.; Liao, C.S.; Chen, C.M.; Wu, C.W. Identification of a human stomach alcohol dehydrogenase with distinctive kinetic properties (1990), Biochem. Int., 22, 829-835.
[Osterman 1993] Osterman, J.C.; Chiang, Y.; Markwell, J. Characterization of mutation-induced changes in the maize (Zea mays L.) ADH1-1S1108 alcohol dehydrogenase (1993), Biochem. Genet., 31, 497-506.
[Langeland 1999] Langeland, B.T.; Morris, D.L.; McKinley-McKee, J.S. Metal binding properties of thiols: complexes with horse liver alcohol dehydrogenase (1999), Comp. Biochem. Physiol. B, 123, 155-162.
[Hensgens 1993] Hensgens, C.M.H.; Vonck, J.; van Beeumen, J.; Bruggen, E.F.J.; Hansen, T.A. Purification and characterization of an oxygen-labile, NAD-dependent alcohol dehydrogenase from Desulfovibrio gigas (1993), J. Bacteriol., 175, 2859-2863.
[Flores 1996] Flores, B.M.; Stanley, S.L.; Yong, T.S.; Ali, M.; Yang, W.; Diedrich, D.L.; Torian, B.E. Surface localization, regulation, and biologic properties of the 96-kDA alcohol/aldehyde dehydrogenase (EhADH2) of pathogenic Entamoeba histolytica (1996), J. Infect. Dis., 173, 226-231.
[Persson 1993] Persson, B.; Bergman, T.; Keung, W.M.; Waldenstroem, U.; Holmquist, B.; Vallee, B.L.; Joernvall, H. Basic features of class-I alcohol dehydrogenase variable and constant segments coordinated by inter-class and intra-class variabvility. Conclusions from characterization of the alligator enzyme (1993), Eur. J. Biochem., 216, 49-56.
[Gergel 1996] Gergel, D.; Cederbaum, A.I. Inhibition of the catalytic activity of alcohol dehydrogenase by nitric oxide is associated with S nitrosylation and the release of zinc (1996), Biochemistry, 35, 16186-16194.
[Lamed 1980] Lamed, R.; Zeikus, J.G. Ethanol production by thermophilic bacteria: relationship between fermentation product yields of and catabolic enzyme activities in Clostridium thermocellum and Thermoanaerobium brockii (1980), J. Bacteriol., 144, 569-578.
[Hadizadeh 2004] Hadizadeh, M.; Keyhani, E. Detection and kinetic properties of alcohol dehydrogenase in dormant corm of Crocus sativus L (2004), Acta Hortic., 650, 127-139.
[Stroemberg 2004] Stroemberg, P.; Svensson, S.; Berst, K.B.; Plapp, B.V.; Höög, J.O. Enzymatic mechanism of low-activity mouse alcohol dehydrogenase 2 (2004), Biochemistry, 43, 1323-1328.
[LeBrun 2004] LeBrun, L.A.; Park, D.H.; Ramaswamy, S.; Plapp, B.V. Participation of histidine-51 in catalysis by horse liver alcohol dehydrogenase (2004), Biochemistry, 43, 3014-3026.
[Stroemberg 2002] Stroemberg, P.; Svensson, S.; Hedberg, J.J.; Nordling, E.; Hoog, J.O. Identification and characterisation of two allelic forms of human alcohol dehydrogenase 2 (2002), Cell. Mol. Life Sci., 59, 552-559.
[Plapp 2003] Plapp, B.V.; Berst, K.B. Specificity of human alcohol dehydrogenase 1C*2 (gamma2gamma2) for steroids and simulation of the uncompetitive inhibition of ethanol metabolism (2003), Chem. Biol. Interact., 143-144, 183-193.
[Yoon 2002] Yoon, S.Y.; Noh, H.S.; Kim, E.H.; Kong, K.H. The highly stable alcohol dehydrogenase of Thermomicrobium roseum: purification and molecular characterization (2002), Comp. Biochem. Physiol. B, 132, 415-422.
[Miroliaei 2002] Miroliaei, M.; Nemat-Gorgani, M. Effect of organic solvents on stability and activity of two related alcohol dehydrogenases: a comparative study (2002), Int. J. Biochem. Cell Biol., 34, 169-175.
[Chou 2002] Chou, C.F.; Lai, C.L.; Chang, Y.C.; Duester, G.; Yin, S.J. Kinetic mechanism of human class IV alcohol dehydrogenase functioning as retinol dehydrogenase (2002), J. Biol. Chem., 277, 25209-25216.
[Levin 2004] Levin, I.; Meiri, G.; Peretz, M.; Burstein, Y.; Frolow, F. The ternary complex of Pseudomonas aeruginosa alcohol dehydrogenase with NADH and ethylene glycol (2004), Protein Sci., 13, 1547-1556.
[Koumanov 2003] Koumanov, A.; Benach, J.; Atrian, S.; Gonzalez-Duarte, R.; Karshikoff, A.; Ladenstein, R. The catalytic mechanism of Drosophila alcohol dehydrogenase: evidence for a proton relay modulated by the coupled ionization of the active site lysine/tyrosine pair and a NAD+ ribose OH switch (2003), Proteins, 51, 289-298.
[Duron-Castellanos 2005] Duron-Castellanos, A.; Zazueta-Novoa, V.; Silva-Jimenez, H.; Alvarado-Caudillo, Y.; Pena Cabrera, E.; Zazueta-Sandoval, R. Detection of NAD+dependent alcohol dehydrogenase activities in YR-1 strain of Mucor circinelloides, a potential bioremediator of petroleum contaminated soils (2005), Appl. Biochem. Biotechnol., 121-124, 279-288.
[Inoue 2005] Inoue, K.; Makino, Y.; Itoh, N. Purification and characterization of a novel alcohol dehydrogenase from Leifsonia sp. strain S749: a promising biocatalyst for an asymmetric hydrogen transfer bioreduction (2005), Appl. Environ. Microbiol., 71, 3633-3641.
[Park 2005] Park, H.; Kidman, G.; Northrop, D.B. Effects of pressure on deuterium isotope effects of yeast alcohol dehydrogenase using alternative substrates (2005), Arch. Biochem. Biophys., 433, 335-340.
[Haseba 2006] Haseba, T.; Duester, G.; Shimizu, A.; Yamamoto, I.; Kameyama, K.; Ohno, Y. In vivo contribution of class III alcohol dehydrogenase (ADH3) to alcohol metabolism through activation by cytoplasmic solution hydrophobicity (2006), Biochim. Biophys. Acta, 1762, 276-283.
[Negoro 2005] Negoro, M.; Wakabayashi, I. Enhancement of alcohol dehydrogenase activity in vitro by acetylsalicylic acid (2005), Eur. J. Pharmacol., 523, 25-28.
[Defilippi 2005] Defilippi, B.G.; Dandekar, A.M.; Kader, A.A. Relationship of ethylene biosynthesis to volatile production, related enzymes, and precursor availability in apple peel and flesh tissues (2005), J. Agric. Food Chem., 53, 3133-3141.
[Ikegaya 2005] Ikegaya, K. Kinetic analysis about the effects of neutral salts on the thermal stability of yeast alcohol dehydrogenase (2005), J. Biochem., 137, 349-354.
[Hirano 2005] Hirano, J.; Miyamoto, K.; Ohta, H. Purification and characterization of the alcohol dehydrogenase with a broad substrate specificity originated from 2-phenylethanol-assimilating Brevibacterium sp. KU 1309 (2005), J. Biosci. Bioeng., 100, 318-322.
[Sica 1994] Sica, F.; Demasi, D.; Mazzarella, D.L.; Zagari, A.; Capasso, S.; Pearl, L.H.; D'Auria, S.; Raia, C.A.; Rossi, M. Elimination of twinning in crystals of Sulfolobus sofataricus alcohol dehydrogenase holo-enzyme by growth in agarose gels (1994), Acta Crystallogr. Sect. D, 50, 508-511.
[Tasaki 2006] Tasaki, Y.; Yoshikawa, H.; Tamura, H. Isolation and characterization of an alcohol dehydrogenase gene from the octylphenol polyethoxylate degrader Pseudomonas putida S-5 (2006), Biosci. Biotechnol. Biochem., 70, 1855-1863.
[Esposito 2003b] Esposito, L.; Bruno, I.; Sica, F.; Raia, C.A.; Giordano, A.; Rossi, M.; Mazzarella, L.; Zagari, A. Structural study of a single-point mutant of Sulfolobus solfataricus alcohol dehydrogenase with enhanced activity. (2003), FEBS Lett., 539, 14-18.
[Cannio 1999] Cannio, R.; Fiorentino, G.; Rossi, M.; Bartolucci, S. The alcohol dehydrogenase gene: distribution among Sulfolobales and regulation in Sulfolobus solfataricus (1999), FEMS Microbiol. Lett., 170, 31-39.
[Esposito 2002] Esposito, L.; Sica, F.; Raia, C.A.; Giordano, A.; Rossi, M.; Mazzarella, L.; Zagari, A. Crystal structure of the alcohol dehydrogenase from the hyperthermophilic archaeon Sulfolobus solfataricus at 1.85 A resolution (2002), J. Mol. Biol., 318, 463-477.
[Chong 2007] Chong, P.K.; Burja, A.M.; Radianingtyas, H.; Fazeli, A.; Wright, P.C. Proteome and transcriptional analysis of ethanol-grown Sulfolobus solfataricus P2 reveals ADH2, a potential alcohol dehydrogenase (2007), J. Proteome Res., 6, 3985-3994.
[Raia 2001] Raia, C.A.; Giordano, A.; Rossi, M. Alcohol dehydrogenase from Sulfolobus solfataricus (2001), Methods Enzymol., 331, 176-195.
[Casadio 2002] Casadio, R.; Martelli, P.L.; Giordano, A.; Rossi, M.; Raia, C.A. A low-resolution 3D model of the tetrameric alcohol dehydrogenase from Sulfolobus solfataricus (2002), Protein Eng., 15, 215-223.